The Bluetongue Virus Non-Structural Protein 3 Viroporin (NS3) Family (TC 1.A.93)

Transporter Classification Database family. Class 1: Channels/Pores; subclass 1.A: α-Type Channels.

NS3 possesses properties commonly associated with viroporins. Han and Harty 2004 reported that: (i) NS3 localizes to the Golgi apparatus and plasma membrane, (ii) NS3 can homo-oligomerize in transfected cells, (iii) targeting of NS3 to the Golgi apparatus and plasma membrane correlates with the enhanced permeability of cells to the translation inhibitor hygromycin B (hyg-B), (iv) amino acids 118-148 comprising TMS1 of NS3 are critical for Golgi targeting and hyg-B permeability, and (v) deletion of amino acids 156-181 comprising transmembrane region 2 (TM2) of NS3 has little to no affect on Golgi targeting and hyg-B permeability. These viroporin-like properties may contribute to the role of NS3 in virus release and may have important implications for pathogenicity of bluetongue virus infections. Bluetongue, an arthropod-borne non-contagious hemorrhagic disease of small ruminants, is caused by bluetongue virus (BTV). Several structural and non-structural proteins encoded by BTV have been associated with virulence mechanisms. The NS3 proteins have at least three coiled-coil motifs (CCMs). A conserved α-helical heptad sequence was identified at 14-26 aa (CCM-I), 185-198aa (CCM-II), and 94-116 aa (CCM-III). The N-terminus of NS3 (Residues 1 - 117) forms SDS-resistant dimers and high-order oligomers (hexamer and/or octamer). Coiled-coil motifs may be critical for NS protein oligomerization and have potential roles in the formation of viroporin ring/pores with either six or eight subunits (Chacko et al. 2015).